KGD4: pathway-derived functional interactions
Reactome functional interaction network. Organism: Homo sapiens.

- KGD4 acts on [catalysis, same complex, shared input] GADD45GIP1, MRPL1, MRPL10, MRPL11, MRPL12, MRPL13, MRPL14, MRPL15, MRPL16, MRPL17, MRPL18, MRPL19, MRPL2, MRPL20, MRPL21, MRPL22, MRPL23, MRPL24, MRPL27, MRPL28, MRPL3, MRPL30, MRPL32, MRPL33, MRPL34, MRPL35, MRPL36, MRPL37, MRPL38, MRPL39, MRPL4, MRPL40, MRPL41, MRPL42, MRPL43, MRPL44, MRPL45, MRPL46, MRPL47, MRPL48, MRPL49, MRPL50, MRPL51, MRPL52, MRPL53, MRPL54, MRPL55, MRPL57, MRPL58, MRPL9, OXA1L.
- KGD4 acts on [catalysis, same complex] DLST.
- KGD4 acts on [catalysis] GCSH.
- KGD4 is functionally linked, without direction, to [same complex, shared input] GFM1, GFM2, MRRF, MTIF2, MTIF3, MTRF1L, TUFM.
- KGD4 is functionally linked, without direction, to [same complex] AURKAIP1, CHCHD1, DAP3, DLD, ERAL1, MRPS10, MRPS11, MRPS12, MRPS14, MRPS15, MRPS16, MRPS17, MRPS18A, MRPS18B, MRPS18C, MRPS2, MRPS21, MRPS22, MRPS23, MRPS24, MRPS25, MRPS26, MRPS27, MRPS28, MRPS30, MRPS31, MRPS33, MRPS34, MRPS35, MRPS5, MRPS6, MRPS7, MRPS9, OGDH, PTCD3.